Imam2013 - Metabolic network in Rhodobacter sphaeroides (iRsp1140) (BioModels MODEL1304240000): Valine, leucine and isoleucine biosynthesis
Organism: Cereibacter sphaeroides
22 reactions and 15 genes.

- (S)-3-Hydroxy-3-methylglutaryl-CoA <=> Acetyl-CoA + Acetoacetate + H in the cytosol. hydroxymethylglutaryl-CoA lyase, encoded by RSP_2510.
- (2S)-2-Isopropylmalate <=> 2-Isopropylmaleate + H2O in the cytosol. isopropylmalate isomerase, encoded by RSP_0863 and RSP_0862.
- (2R,3S)-3-Isopropylmalate <=> 2-Isopropylmaleate + H2O in the cytosol. isopropylmalate isomerase, encoded by RSP_0863 and RSP_0862.
- (R)-2-Methylmalate <=> 2-Methylmaleate + H2O in the cytosol. isopropylmalate isomerase, encoded by RSP_0863 and RSP_0862.
- D-erythro-3-Methylmalate <=> 2-Methylmaleate + H2O in the cytosol. isopropylmalate isomerase, encoded by RSP_0863 and RSP_0862.
- 2-Acetolactate + CO2 <=> 2 Pyruvate + H in the cytosol. acetolactate synthase, encoded by RSP_2636 and (RSP_2637 or RSP_3284 or RSP_3155).
- (S)-2-Acetolactate + CO2 <=> 2 Pyruvate + H in the cytosol. acetolactate synthase, encoded by RSP_2636 and (RSP_2637 or RSP_3284 or RSP_3155).
- Pyruvate + 2-Oxobutanoate + H => (S)-2-Aceto-2-hydroxybutanoate + CO2 in the cytosol. acetolactate synthase, encoded by RSP_2636 and (RSP_2637 or RSP_3284 or RSP_3155).
- (S)-2-Aceto-2-hydroxybutanoate <=> (R)-3-Hydroxy-3-methyl-2-oxopentanoate in the cytosol. ketol-acid reductoisomerase, encoded by RSP_1865.
- (R)-2,3-Dihydroxy-3-methylpentanoate + NADP <=> (R)-3-Hydroxy-3-methyl-2-oxopentanoate + NADPH + H in the cytosol. ketol-acid reductoisomerase, encoded by RSP_1865.
- 2-Acetolactate + NADPH + H <=> 2,3-Dihydroxy-3-methylbutanoate + NADP in the cytosol. ketol-acid reductoisomerase, encoded by RSP_1865.
- 2,3-Dihydroxy-3-methylbutanoate => 3-Methyl-2-oxobutanoicacid + H2O in the cytosol. dihydroxy-acid dehydratase, encoded by RSP_3074 or RSP_0176.
- L-Valine + 2-Oxoglutarate <=> 3-Methyl-2-oxobutanoicacid + L-Glutamate in the cytosol. branched-chain amino acid aminotransferase, encoded by RSP_1140 or RSP_2216 or RSP_1215.
- L-Isoleucine + 2-Oxoglutarate <=> (S)-3-Methyl-2-oxopentanoicacid + L-Glutamate in the cytosol. branched-chain amino acid aminotransferase, encoded by RSP_1140 or RSP_2216 or RSP_1215.
- L-Leucine + 2-Oxoglutarate <=> 4-Methyl-2-oxopentanoate + L-Glutamate in the cytosol. branched-chain amino acid aminotransferase, encoded by RSP_1140 or RSP_2216 or RSP_1215.
- (R)-2,3-Dihydroxy-3-methylpentanoate <=> (S)-3-Methyl-2-oxopentanoicacid + H2O in the cytosol. dihydroxy-acid dehydratase, encoded by RSP_3074 or RSP_0176.
- (R)-2,3-Dihydroxy-3-methylbutanoate <=> 3-Methyl-2-oxobutanoicacid + H2O in the cytosol. dihydroxy-acid dehydratase, encoded by RSP_3074 or RSP_0176.
- (R)-2,3-Dihydroxy-3-methylbutanoate + NADP <=> (S)-2-Acetolactate + NADPH + H in the cytosol. ketol-acid reductoisomerase, encoded by RSP_1865.
- 2-Oxobutanoate + CO2 + NADH <=> D-erythro-3-Methylmalate + NAD in the cytosol. 3-isopropylmalate dehydrogenase, encoded by RSP_0859.
- (2S)-2-Isopropyl-3-oxosuccinate + NADH + H <=> (2R,3S)-3-Isopropylmalate + NAD in the cytosol. 3-isopropylmalate dehydrogenase, encoded by RSP_0859.
- 6-Phospho-D-gluconate => 2-Dehydro-3-deoxy-6-phospho-D-gluconate + H2O in the cytosol. dihydroxy-acid dehydratase, encoded by RSP_3074 or RSP_0176.
- (S)-3-Hydroxyisobutyryl-CoA + H2O => CoA + (S)-3-Hydroxyisobutyrate + 2 H in the cytosol. RXN1404, encoded by RSP_0155.

Genes: RSP_2510, RSP_0863, RSP_0862, RSP_2636, RSP_2637, RSP_3284, RSP_3155, RSP_1865, RSP_3074, RSP_0176, RSP_1140, RSP_2216, RSP_1215, RSP_0859, RSP_0155